One subsystem of Jerby2010_Liver_Metabolism (BioModels MODEL1009150002), a genome-scale metabolic model of an unnamed organism: 23 reactions and 63 genes.

1. phosphatidylinositol 4-kinase, nuclear
   ATP + phosphatidylinositol (homo sapiens) → ADP + H+ + 1-Phosphatidyl-1D-myo-inositol 4-phosphate (Homo sapiens)  (nucleus)

2. phosphatidylinositol 4-phosphate phospholipase C, nucleus
   H2O + 1-Phosphatidyl-1D-myo-inositol 4-phosphate (Homo sapiens) → diacylglycerol (homo sapiens) + H+ + 1D-myo-Inositol 1,4-bisphosphate  (nucleus)
   Genes: (23236.2) or (23236.1)

3. myo-Inositol-1-phosphate synthase, EC 5.5.1.4
   D-Glucose 6-phosphate → 1D-myo-Inositol 1-phosphate  (cytoplasm)
   Genes: 51477.1

4. myo-inositol 1-phosphatase, EC 3.1.3.25
   H2O + 1D-myo-Inositol 1-phosphate → myo-Inositol + Phosphate  (cytoplasm)
   Genes: (3612.1) or (3613.1)

5. inositol oxygenase, EC 1.13.99.1
   myo-Inositol + O2 → D-Glucuronate + H2O + H+  (cytoplasm)
   Genes: 55586.1

6. phosphatidylinositol-3-phosphate 3-phosphatase
   H2O + 1-Phosphatidyl-1D-myo-inositol 3-phosphate (Homo sapiens) → phosphatidylinositol (homo sapiens) + Phosphate  (cytoplasm)
   Genes: (8897.2) or (8897.3) or (8897.1)

7. phosphatidylinositol 3-kinase
   ATP + phosphatidylinositol (homo sapiens) → ADP + H+ + 1-Phosphatidyl-1D-myo-inositol 3-phosphate (Homo sapiens)  (cytoplasm)
   Genes: (5295.2 and 5291.1) or (23533.1 and 5294.1) or (5290.1 and 5295.1) or (5293.1 and 5295.3) or (5287.1) or (5286.1) or (5293.1 and 5296.1) or (5295.2 and 5293.1) or (5296.1 and 5291.1) or (5290.1 and 5295.3) or (5288.1) or (5290.1 and 8503.1) or (5291.1 and 5295.3) or (10870.1 and 5294.1) or (8503.1 and 5291.1) or (5293.1 and 5295.1) or (5296.1 and 5290.1) or (5289.1) or (5293.1 and 8503.1) or (5291.1 and 5295.1) or (5295.2 and 5290.1)

8. myo-inositol 3-phosphatase, EC 3.1.3.25
   H2O + 1D-myo-Inositol 3-phosphate → myo-Inositol + Phosphate  (cytoplasm)
   Genes: (3612.1) or (3613.1)

9. inositol-1,3,4,5-trisphosphate 5-phosphatase
   H2O + 1D-myo-Inositol 1,3,4,5-tetrakisphosphate → 1D-myo-Inositol 1,3,4-trisphosphate + Phosphate  (cytoplasm)
   Genes: (3635.1) or (8867.2) or (3636.1) or (27124.2) or (8867.1) or (27124.1) or (3633.1) or (56623.1) or (3632.1)

10. inositol-1,3,4-trisphosphate 1-phosphatase, EC 3.1.3.57
   H2O + 1D-myo-Inositol 1,3,4-trisphosphate → 1D-myo-Inositol 3,4-bisphosphate + Phosphate  (cytoplasm)
   Genes: 3628.1

11. inositol-3,4-bisphosphate 4-phosphatase, EC 3.1.3.66
   H2O + 1D-myo-Inositol 3,4-bisphosphate → 1D-myo-Inositol 3-phosphate + Phosphate  (cytoplasm)
   Genes: (3631.2) or (3631.1) or (8821.1)

12. phosphatidylinositol-3,4,5-trisphosphate 3-phosphatase
   H2O + phosphatidylinositol-3,4,5-trisphosphate (Homo sapiens) → phosphatidylinositol 4,5-bisphosphate (Homo sapiens) + Phosphate  (cytoplasm)
   Genes: 5728.1

13. phosphatidylinositol 4,5-bisphosphate 3-kinase
   ATP + phosphatidylinositol 4,5-bisphosphate (Homo sapiens) → ADP + H+ + phosphatidylinositol-3,4,5-trisphosphate (Homo sapiens)  (cytoplasm)
   Genes: (5290.1 and 8503.1) or (5293.1 and 5295.3) or (5290.1 and 5295.1) or (5295.2 and 5291.1) or (5293.1 and 5295.1) or (10870.1 and 5294.1) or (5293.1 and 5296.1) or (5291.1 and 5295.1) or (8503.1 and 5291.1) or (5296.1 and 5291.1) or (5291.1 and 5295.3) or (5290.1 and 5295.3) or (5295.2 and 5290.1) or (23533.1 and 5294.1) or (5293.1 and 8503.1) or (5295.2 and 5293.1) or (5296.1 and 5290.1)

14. phosphatidylinositol-4,5-bisphosphate 5-phosphatase
   H2O + phosphatidylinositol 4,5-bisphosphate (Homo sapiens) → 1-Phosphatidyl-1D-myo-inositol 4-phosphate (Homo sapiens) + Phosphate  (cytoplasm)
   Genes: (8867.1) or (56623.1) or (4952.1) or (8871.1) or (8867.2) or (4952.2) or (3633.1)

15. phosphatidylinositol 4-phosphate 3-kinase
   ATP + 1-Phosphatidyl-1D-myo-inositol 4-phosphate (Homo sapiens) → ADP + H+ + phosphatidylinositol-3,4-bisphosphate (Homo sapiens)  (cytoplasm)
   Genes: (5291.1 and 5295.3) or (5296.1 and 5290.1) or (5293.1 and 5296.1) or (5287.1) or (5286.1) or (5293.1 and 8503.1) or (5293.1 and 5295.3) or (8503.1 and 5291.1) or (5295.2 and 5290.1) or (5288.1) or (5291.1 and 5295.1) or (5296.1 and 5291.1) or (23533.1 and 5294.1) or (5293.1 and 5295.1) or (5295.2 and 5293.1) or (5290.1 and 8503.1) or (5290.1 and 5295.3) or (10870.1 and 5294.1) or (5295.2 and 5291.1) or (5290.1 and 5295.1)

16. phosphatidylinositol 3,4-bisphosphate 5-kinase
   ATP + phosphatidylinositol-3,4-bisphosphate (Homo sapiens) → ADP + H+ + phosphatidylinositol-3,4,5-trisphosphate (Homo sapiens)  (cytoplasm)
   Genes: (8394.1) or (23396.1) or (8395.1)

17. phosphatidylinositol 4,5-bisphosphate phospholipase C
   H2O + phosphatidylinositol 4,5-bisphosphate (Homo sapiens) → diacylglycerol (homo sapiens) + H+ + 1D-myo-Inositol 1,4,5-trisphosphate  (cytoplasm)
   Genes: (5331.1) or (5332.1) or (9651.1) or (113026.1) or (89869.1) or (5333.1) or (5330.1) or (5335.2) or (5336.1) or (257068.1) or (23236.1) or (5335.1) or (5334.1) or (84812.1) or (5332.2) or (23007.1) or (23236.2) or (51196.1)

18. inositol-1,4,5-trisphosphate 5-phosphatase
   H2O + 1D-myo-Inositol 1,4,5-trisphosphate → 1D-myo-Inositol 1,4-bisphosphate + Phosphate  (cytoplasm)
   Genes: (3635.1) or (8867.2) or (3636.1) or (27124.2) or (8867.1) or (27124.1) or (3633.1) or (56623.1) or (3632.1)

19. inositol-1,4-bisphosphate 1-phosphatase, EC 3.1.3.57
   H2O + 1D-myo-Inositol 1,4-bisphosphate → 1D-myo-Inositol 4-phosphate + Phosphate  (cytoplasm)
   Genes: 3628.1

20. myo-inositol 4-phosphatase, EC 3.1.3.25
   H2O + 1D-myo-Inositol 4-phosphate → myo-Inositol + Phosphate  (cytoplasm)
   Genes: (3612.1) or (3613.1)

21. inositol-1,4,5-trisphosphate 3-kinase
   ATP + 1D-myo-Inositol 1,4,5-trisphosphate → ADP + H+ + 1D-myo-Inositol 1,3,4,5-tetrakisphosphate  (cytoplasm)
   Genes: (3706.1) or (80271.1) or (3707.1)

22. phosphatidylinositol-5-phosphate 3-kinase
   ATP + 1-Phosphatidyl-1D-myo-inositol 5-phosphate (Homo sapiens) → ADP + H+ + phosphatidylinositol-3,5-bisphosphate (Homo sapiens)  (cytoplasm)
   Genes: (5291.1 and 5295.3) or (5286.1) or (5296.1 and 5290.1) or (5293.1 and 5296.1) or (5288.1) or (5287.1) or (5293.1 and 8503.1) or (5293.1 and 5295.3) or (8503.1 and 5291.1) or (5295.2 and 5290.1) or (5289.1) or (5291.1 and 5295.1) or (5296.1 and 5291.1) or (23533.1 and 5294.1) or (5293.1 and 5295.1) or (5295.2 and 5293.1) or (5290.1 and 8503.1) or (5290.1 and 5295.3) or (10870.1 and 5294.1) or (5295.2 and 5291.1) or (5290.1 and 5295.1)

23. phosphatidylinositol-3,5-bisphosphate 3-phosphatase
   H2O + phosphatidylinositol-3,5-bisphosphate (Homo sapiens) → 1-Phosphatidyl-1D-myo-inositol 5-phosphate (Homo sapiens) + Phosphate  (cytoplasm)
   Genes: (8897.1) or (8897.3) or (8897.2)

Genes: 8897.2, 8897.3, 8897.1, 3612.1, 3613.1, 3635.1, 8867.2, 3636.1, 27124.2, 8867.1, 27124.1, 3633.1, 56623.1, 3632.1, 5728.1, 8394.1, 23396.1, 8395.1, 51477.1, 3628.1, 5290.1, 8503.1, 5293.1, 5295.3, 5295.1, 5295.2, 5291.1, 10870.1, 5294.1, 5296.1, 23533.1, 5287.1, 5286.1, 5288.1, 5289.1, 4952.1, 8871.1, 4952.2, 3631.2, 3631.1, 8821.1, 5331.1, 5332.1, 9651.1, 113026.1, 89869.1, 5333.1, 5330.1, 5335.2, 5336.1, 257068.1, 23236.1, 5335.1, 5334.1, 84812.1, 5332.2, 23007.1, 23236.2, 51196.1, 55586.1, 3706.1, 80271.1, 3707.1

Subsystem: Inositol Phosphate Metabolism